S1P4 pathway

Organism: Homo sapiens
Source: NCI-Nature Pathway Interaction Database s1p_s1p4_pathway

Outcomes:
- cell migration: activated by: CDC42/GTP {active}

Steps (the source gives no order; links and order are inferred where one step's product is used by another):

Reaction 1: Complex assembly
Reaction: S1P4 (S1PR4) + S1P [extracellular region] + Gi family → S1P/S1P4/Gi
Where:
  Gi family = any of GNAI2, GNAI3, GNAO2, GNAO1, GNAZ, GNAI1
  S1P/S1P4/Gi = complex of Gi family, S1P4 (S1PR4), S1P
PMID: 12761884
Leads to: step 4, step 2, step 3

Reaction 2
Reaction: CDC42/GDP {inactive} → CDC42/GTP {active}
Takes place in: plasma membrane
Catalysed by: S1P/S1P4/Gi
Where:
  CDC42/GDP {inactive} = complex of CDC42, GDP
  CDC42/GTP {active} = complex of CDC42, GTP
PMID: 12875654
Leads to: cell migration

Reaction 3
Reaction: Erk1-2 → Erk1-2-active (MAPK3) {active}
Catalysed by: S1P/S1P4/Gi
Where:
  Erk1-2 = any of Erk1 (MAPK3), Erk2 (MAPK1)
  Erk1-2-active (MAPK3) {active} = any of Erk1 (MAPK3) {active, O-phospho-L-threonine at 201, O4'-phospho-L-tyrosine at 203}, Erk2 (MAPK1) {active, O-phospho-L-threonine at 182, O4'-phospho-L-tyrosine at 184}
PMID: 9988698
Leads to: cell migration

Reaction 4
Reaction: PLCgamma1 (PLCG1) → PLCgamma1 (PLCG1) {active}
Takes place in: cytoplasm
Catalysed by: S1P/S1P4/Gi
PMID: 12761884

Reaction 5: Complex assembly
Reaction: S1P4 (S1PR4) + S1P [extracellular region] + G12/G13 [cytoplasm] → S1P/S1P4/G12/G13
Where:
  G12/G13 = complex of G12 (GNA12), G13 (GNA13)
  S1P/S1P4/G12/G13 = complex of G12 (GNA12), G13 (GNA13), S1P4 (S1PR4), S1P
PMID: 12761884
Leads to: step 6

Reaction 6
Reaction: RHOA → RHOA {active}
Catalysed by: S1P/S1P4/G12/G13
PMID: 12761884

Reaction 7: Complex assembly
Reaction: S1P [extracellular region] + G12 (GNA12) + S1P5 (S1PR5) → S1P/S1P5/G12 {form 1}
Where:
  S1P/S1P5/G12 {form 1} = complex of G12 (GNA12), S1P5 (S1PR5), S1P
PMID: 12761884

Reaction 8: Complex assembly
Reaction: S1P [extracellular region] + Gi family + S1P5 (S1PR5) → S1P/S1P5/Gi {form 1}
Where:
  S1P/S1P5/Gi {form 1} = complex of Gi family, S1P5 (S1PR5), S1P
PMID: 12761884

Members (15): CDC42, GNA12, GNA13, GNAI1, GNAI2, GNAI3, GNAO1, GNAZ, MAPK1, MAPK3, P29777, PLCG1, RHOA, S1PR4, S1PR5